Curated chemical-gene interactions, Comparative Toxicogenomics Database
Organism: organism not stated

The compound binds to protein:
- PPARG (PMID 24796862)

Compound: resveratrol-4'-O-glucuronide (MeSH C499731)
